Caption: Energy and co-factor balance of heterologous ectoine and hydroxyectoine biosynthesis in E. coli. The diagram shows the main intermediates of the ectoine and hydroxyectoine formation from glycerol and glucose, respectively, as well as co-factors used and generated on route. The reactions of the heterologous biosynthetic pathway are indicated by a blue box. Ectoine biosynthesis needs one molecule of L aspartate-βsemialdehyde and acetyl-CoA. In the best-case scenario, oxaloacetate is directly supplied by carboxylation of PEP, while acetyl-CoA is generated from a second PEP. Theoretically, one molecule of glucose or two molecules of glycerol could be sufficient for the generation of one molecule of ectoine. If, however, oxaloacetate is replenished via the glyoxylate cycle, three rather than two molecules of glycerol would be required. In the case of hydroxyectoine production the consumption of α-ketoglutarate leads to a shortcut of the citrate cycle, resulting in the loss of 1 NADH and 1 GTP for every turn of the cycle. ASA L-aspartate-βsemialdehyde, CoA Coenzyme A, GAP glyceraldehyde 3-phosphate, PEP phosphoenolpyruvate
Paper: Boosting Escherichia coli’s heterologous production rate of ectoines by exploiting the non-halophilic gene cluster from Acidiphilium cryptum. Lukas Bethlehem, et al. Extremophiles. 2020;24(5):733-747. PMC7445199, F7
Pathway figure: Energy and co-factor balance of heterologous ectoine and hydroxyectoine biosynthesis in E
